Organism: Escherichia coli str. K-12 substr. MG1655
Source: Abasy Atlas
Method: natural decomposition of the regulatory network into locally independent modules

Genes:
- kdpA: K+ transporting ATPase - K+ channel forming subunit
- kdpB: K+ transporting ATPase - ATP binding subunit
- kdpC: K+ transporting ATPase - KdpC subunit
- kdpE: KdpE transcriptional activator
- kdpF: K+ transporting ATPase - KdpF subunit

Regulatory module: Module M32: transcription from bacterial-type RNA polymerase promoter
Enriched processes: transcription from bacterial-type RNA polymerase promoter (GO:0001121, q = 3.0e-02); potassium ion transport (GO:0006813, q = 3.7e-07); potassium ion transmembrane transport (GO:0071805, q = 1.3e-09)
